rotigotine
organism not stated, Comparative Toxicogenomics Database, MeSH C047508

Interactions in context:
- rotigotine binds to and results in increased activity of DRD1 protein (PMID 23165154)
- rotigotine binds to and results in increased activity of DRD2 protein (PMID 23165154)
- rotigotine binds to and results in increased activity of DRD3 protein (PMID 23165154)
